CzrA regulon
Bacillus cereus ATCC 14579, RegPrecise 3

Biological process: Zinc resistance; Nickel resistance; Copper resistance; Cobalt resistance; Cadmium resistance
Effector: Zinc ion, (Zn2+); Silver ion, (Ag+); Nickel ion, (Ni2+); Copper ion, (Cu2+); Cobalt ion, (Co2+); Cadmium, ion (Cd2+)
Regulator family: ArsR
Regulator locus tag: BC0595
Regulog: CzrA - Bacillales
Regulator type: Transcription factor
Regulation mode: repressor
Size: 3 genes in 2 operons
Method: comparative genomics reconstruction; positions are relative to the first gene's start codon

Regulated operons:
- czcO. Site: TATATGAACAAATATTCATACG at -44 (score 6). Genes: czcO (BC3447): CzcD accessory protein (oxidoreductase).
- czrA-czcD. Site: TATATGAatgatTGtTCATATg at -46 (score 5.7). Genes: czrA (BC0595): Transcriptional repressor of multiple metal-sensing, ArsR family; czcD (BC0596): Cation diffusion facilitator family transporter.
